# TTC21A
Organism: Homo sapiens
Identifier: Q8NDW8
Protein name: Tetratricopeptide repeat protein 21A

Regulation collected from pathway and interaction resources:
AR (Androgen receptor) regulates transcription of TTC21A [HTRIdb; PMID 20610535]
NR1I2 (Nuclear receptor subfamily 1 group I member 2) induces transcription of TTC21A [HOCOMOCO, HTRI, HTRIdb, DoRothEA confidence C; PMID 19129222]

Intercellular roles and location: intracellular